GPAM (Homo sapiens): relations recorded in HumanCyc
Pathway Commons derived these pairs by rule from the database's reactions. Any PMIDs belong to those reactions, and may not test the pair.

GPAM catalyses a step that follows the step catalysed by ADPRM; GDE1 [PMID 10760272, 12576545, 16472945, 18238778, 18718904, 19336658 and 1 more]; GDPD1; GDPD2; GDPD4; GDPD5 [PMID 14702039, 18238778, 18667693, 18718904, 19336658]; GK [PMID 9719371, 15845384, 18238778, 18718904, 19336658]; GK2 [PMID 15845384, 18238778, 18718904, 19336658]; GK3 [PMID 15845384, 18238778, 18718904, 19336658]; GK5; GPCPD1 [PMID 14702039, 18238778, 18667693, 18718904, 19336658]; GPD1 [PMID 3943520, 7772607, 16460752, 18238778, 18718904, 19336658 and 1 more]; SLC37A1.
GPAM catalyses a step that precedes the step catalysed by AACS [PMID 7061490, 12623130, 18238778, 18718904, 19336658, 20102333 and 1 more]; ABHD14B [PMID 31478652]; ACAA1 [PMID 6766863, 11330072]; ACAA2 [PMID 18371312]; ACAT1 [PMID 5725512, 17371050]; ACAT2 [PMID 15733928]; ACLY [PMID 1371749, 18238778, 18718904, 19336658, 22102020, 22718913 and 5 more]; ACSBG1 [PMID 10954726, 12975357, 16371355, 18238778, 18718904, 19336658]; ACSBG2 [PMID 10954726, 12975357, 16371355, 18238778, 18718904, 19336658]; ACSF3 [PMID 21846720]; ACSL1 [PMID 10548543, 17379924, 17681178, 18238778, 18718904, 19336658]; ACSL3 [PMID 10548543, 11889465, 12525535, 17379924, 17681178, 18003621 and 4 more]; ACSL6 [PMID 10548543, 15655248, 17379924, 17681178, 18238778, 18718904 and 1 more]; ACSM1 [PMID 10434065, 11470804]; ACSM3; ACSM4; ACSM5; ACSM6; ACSS1; ACSS2 [PMID 10843999, 18238778, 18718904, 19336658]; ACSS3; ALDH1B1; ALDH3A1; ALDH3B1; ALDH3B2.
GPAM catalyses a step that precedes the step catalysed by ALDH6A1 [PMID 1527093, 10947204]; BCKDHA [PMID 2365818, 3718468, 9621512]; BCKDHB [PMID 2365818, 3718468, 9621512]; CPT1A [PMID 9691089]; CPT1B [PMID 9344464]; CPT1C; CPT2 [PMID 1528846]; DBT [PMID 2365818, 3718468, 9621512]; DHTKD1 [PMID 23141293]; DLD [PMID 2365818, 3718468, 9621512]; HADHB [PMID 7639525]; SCP2 [PMID 10706581]; SLC27A2 [PMID 10198260, 10479480, 10749848, 11980911, 18238778, 18718904 and 3 more]; SLC27A4 [PMID 15653672]; SLC27A5 [PMID 10479480, 10749848, 11980911, 18238778, 18718904, 19336658].